L-valine biosynthesis in Brucella ovis (strain ATCC 25840 / 63/290 / NCTC 10512)

Class: Amino-acid biosynthesis

Sub-pathway: L-valine from pyruvate
Step 2 of 4: Ketol-acid reductoisomerase (NADP(+)), gene ilvC (BOV_1337), UniProt A5VRC9, EC 1.1.1.86
  (2R)-2,3-dihydroxy-3-methylbutanoate + NADP(+) = (2S)-2-acetolactate + NADPH + H(+) [RHEA:22068]
  (2R,3R)-2,3-dihydroxy-3-methylpentanoate + NADP(+) = (S)-2-ethyl-2-hydroxy-3-oxobutanoate + NADPH + H(+) [RHEA:13493]
  Cofactors: Mg(2+)
  Evidence for the pathway: by sequence model
Step 3 of 4: Dihydroxy-acid dehydratase, gene ilvD (BOV_0097), UniProt A5VN43, EC 4.2.1.9
  (2R)-2,3-dihydroxy-3-methylbutanoate => 3-methyl-2-oxobutanoate + H2O [RHEA:24809]
  (2R,3R)-2,3-dihydroxy-3-methylpentanoate => (S)-3-methyl-2-oxopentanoate + H2O [RHEA:27694]
  Cofactors: [2Fe-2S] cluster, Mg(2+)
  Function: Functions in the biosynthesis of branched-chain amino acids. Catalyzes the dehydration of (2R,3R)-2,3-dihydroxy-3-methylpentanoate (2,3-dihydroxy-3-methylvalerate) into 2-oxo-3-methylpentanoate (2-oxo-3-methylvalerate) and of (2R)-2,3-dihydroxy-3-methylbutanoate (2,3-dihydroxyisovalerate) into 2-oxo-3-methylbutanoate (2-oxoisovalerate), the penultimate precursor to L-isoleucine and L-valine, respectively.
  Evidence for the pathway: by sequence model
